Automatic matches of the figure's words to Homo sapiens gene names (unchecked): STAT3, RAF1, NOTCH1, CTNNB1, EZH2, SET, BMPR1B, CDH1

Caption: EZH2 regulates CSCs through multiple pathways, including BMP signaling, WNT/β-catenin signaling, AKT/EZH2/STAT3 signaling and Notch signaling. In addition, EZH2 mediates p16, p19 and E-cadherin silencing through H3K27me3 to maintain CSC properties. EZH2 also directly methylates STAT3 and inhibits BMPR1B through a PRC2-independent pathway to regulate CSCs.
Paper: Role of EZH2 in cancer stem cells: from biological insight to a therapeutic target. Yiping Wen, et al. Oncotarget. 2017 Jun 6;8(23):37974-37990. PMC5514966, F4
Pathway figure: Role of EZH2 in cancer stem cells: from biological insight to a therapeutic target
